Pathway figure: Proteostatic regulation of Smo and Ptc.(A) In the absence of Hh, Ptc promotes the ubiquitination of Smo mediated by Smurf, internalization and degradation of Smo
Paper: Proteostasis in the Hedgehog signaling pathway. Aimin Liu. Semin Cell Dev Biol. ;93:153-163. PMC6703955, F3

Caption: Proteostatic regulation of Smo and Ptc.(A) In the absence of Hh, Ptc promotes the ubiquitination of Smo mediated by Smurf, internalization and degradation of Smo. Krz promotes Smo internalization in parallel to Smo ubiquitination. (B) In the presence of Hh, Smo is phosphorylated and SUMOylated, forming dimers/oligomers, dissociating from Smurf, and translocates to cell surface. Smurf associates with and ubiquitinates Ptc, leading to its internalization and degradation.
